Targeting TKI-Activated NFKB2-MIF/CXCLs-CXCR2 Signaling Pathways in FLT3 Mutated Acute Myeloid Leukemia Reduced Blast Viability
Targeting TKI-Activated NFKB2-MIF/CXCLs-CXCR2 Signaling Pathways in FLT3 Mutated Acute Myeloid Leukemia Reduced Blast Viability. Huynh Cao, et al. Biomedicines. 2022 May;10(5):1038. PMC9138861, F7

Schematic diagram depicting TKI-activated NFKB2-MIF/CXCLs-CXCR2 compensation pathways responsible for the survival and proliferation of AML blasts. After TKI treatment, cytotoxicity-induced injury signals might directly activate the non-canonical NFKB2 (P100/P52) pathway to release more MIF, CXCL5, CXCL8 and other tumor-promoting cytokines. MIF might act as an autocrine signal to initiate the survival mechanism* through MIF-CD74/CD44 pathways. Meanwhile, MIF-CXCR2, CXCL5-CXCR2 and CXCL8-CXCR2 pathways might be responsible for cell proliferation by activating CDK4/CYCLIN E-based transition from G1 to S phase of the cell cycle progression. * pBAD-BCL2: Phosphorylation of BAD has been restored by PIM family compensation pathways to prevent its binding to BCL-2, allowing blasts to survive the TKI treatment. Red color indicates the key molecules in this study.

Text mining of the figure suggests these Homo sapiens genes: CXCL1, CXCL5, CXCL8, CXCR2, CDK4, MIF, NFKB2, CD44, CD74, FLT3
Text mining of the figure suggests these Mus musculus genes: Cxcl1, Cxcl5, Cxcr2, Cdk4, Mif, Nfkb2, Cd44, Cd74
